dopamine degradation

Organism: Homo sapiens
Source: HumanCyc (Pathway Commons 12) PWY6666-2

The catecholamines dopamine, noradrenaline (norepinephrine), and adrenaline (epinephrine) function as neurotransmitters and hormones. They have important physiological regulatory roles and are involved in the development of many diseases. Their biosynthesis is shown in pathway catecholamine biosynthesis. Although the degradation of endogenous catecholamines has been well studied, many inaccuracies based on early studies still remain in the literature. For example, noradrenaline degradation has been depicted as a series of reactions, including oxidative deamination, that form 3,4-dihydroxymandelate, followed by O-methylation to form vanillylmandelate. However, different and updated pathways are shown in (PMID 15317907) and here. Catecholamines are biosynthesized in both neuronal and non-neuronal cells, including the central nervous system, sympathetic nerves, adrenal medulla, gastrointestinal tract, and kidneys. They have previously been considered to be metabolized after their release from cells. They are now believed to be largely metabolized in the cells in which they are biosynthesized. In addition, intracellular catecholamines stored in vesicles were believed to be released extracellularly only upon stimulation. It is now thought that vesicular catecholamies are in a dynamic equilibrium with the cytoplasm. Outward leakage from vesicles is countered by active transport back into vesicles by monoamine transporters. The small amount of catecholamines remaining in the cytoplasm are a major source of metabolites. Reviewed in (PMID 15317907). The metabolism of the transient (and toxic) aldehyde intermediate 3,4-dihydroxyphenylacetalcehyde by a dehydrogenase is dependent upon the presence (in noradrenaline and adrenaline) or absence (in dopamine) of the β-hydroxyl group. Its absence in dopamine and 3,4-dihydroxyphenylacetaldehyde favors oxidation by aldehyde dehydrogenase. Its presence on noradrenaline, adrenaline and 3,4-dihydroxyphenylglycolaldehyde favors reduction by aldehyde reductase or aldose reductase. Thus, dopamine is preferentially converted to an acid metabolite, and noradrenaline and adrenaline are preferentially converted to an alcohol metabolite. Reviewed in (PMID 15317907). Overall, approximately half of the dopamine produced in the body is not converted to noradrenaline and is degraded to inactive metabolites (in (PMID 9360553)) (see catecholamine biosynthesis). The proportion varies as to site, with the brain being a minor source of dopamine metabolites. Dopamine and all of its metabolites are produced in mesenteric organs (gastrointestinal tract, spleen and pancreas). The major end products of dopamine metabolism, homovanillate, 3,4-dihydroxyphenylacetate, and dopamine sulfate are excreted in urine. Free dopamine is also excreted in urine in significant amounts and is thought to be formed from dihydroxyphenylalanine (DOPA) that is removed from circulation by the kidneys (in (PMID 9360553)). The conversion of 3,4-dihydroxyphenylacetaldehyde to 3.4-dihydroxyphenylacetate by NAD-dependent aldehyde dehydrogenase has been shown in rat liver (PMID 7034733). The O-methylation of 3,4-dihydroxyphenylacetate to form homovanillate is suggested by the use of this substrate by the rat enzyme (PMID 13575440), and the identification of these metabolites in human plasma (PMID 9360553). 3-Methoxytyramine can potentially be deaminated and oxidized to homovanillate. Most homovanillate is produced in peripheral tissues, with only about 12% produced in brain. Dopamine and its metabolites 3,4-dihydroxyphenylacetate and 3-methoxytyramine can also be conjugated to their respective sulfates in the gastrointestinal tract, an important route for metabolism of dietary biogenic amines and peripherally produced dopamine. These sulfates are excreted in the urine (PMID 9360553, 10404831). Reviewed in (PMID 15317907).
PMID: 15317907

Steps, following the curated links (steps without a link are placed after those that make their inputs):

(1) dopamine + H2O + oxygen → 3,4-dihydroxyphenylacetaldehyde + ammonia + hydrogen peroxide + H+
Monoamine oxidase catalyzes the oxidation of biologically important amines, including the neurotransmitters dopamine, noradrenaline and serotonin.
Equation: O2 + H2O + dopamine -> ammonia + 3,4-dihydroxyphenylacetaldehyde + H+ + hydrogen peroxide
Takes place in: cytosol
Catalyst: MAO-A (MAOA) [mitochondrial membrane part] with cofactor FAD; inhibited by phentermine; inhibited by (S)-amphetamine; inhibited by clorgyline; inhibited by octylglucoside; inhibited by (R)-amphetamine | MAO-B (MAOB) [mitochondrial envelope] (EC 1.4.3.4)
Where:
  octylglucoside = octyl beta-D-glucopyranoside
PMID: 11812236
Followed by: step 2

(2) 3,4-dihydroxyphenylacetaldehyde + NAD+ + H2O → 3,4-dihydroxyphenylacetate + NADH + 2 H+
Equation: 3,4-dihydroxyphenylacetaldehyde + H2O + NAD+ -> 3,4-dihydroxyphenylacetate + NADH + 2 H+
Takes place in: cytosol
Catalyst: Fatty aldehyde dehydrogenase (ALDH3A2) [membrane] (EC 1.2.1.3)
Followed by: step 3

(3) 3,4-dihydroxyphenylacetate + S-adenosyl-L-methionine → homovanillate + S-adenosyl-L-homocysteine + H+
Equation: S-adenosyl-L-methionine + 3,4-dihydroxyphenylacetate -> S-adenosyl-L-homocysteine + homovanillate + H+
Takes place in: cytosol
Catalyst: catechol O-methyltransferase, membrane-bound form (COMT) [membrane] (EC 2.1.1.6)
Where:
  homovanillate = homovanillic acid

(4) S-adenosyl-L-methionine + dopamine → S-adenosyl-L-homocysteine + 3-methoxytyramine + H+
Catechol O-methyltransferase catalyzes the transfer of the methyl group from S-adenosyl-L-methionine to one of the hydroxyl groups of a catechol, in the presence of Mg2+. Its physiological function is to inactivate biologically active, or toxic catechols. The membrane-bound isoform has lower Km values for catechol substrates than the soluble form. The Km for dopamine was approximately 100-fold lower for the membrane-bound form than the soluble form. The ratio of the products 3-methoxytyramine to 4-methoxytyramine was 8.8. The enzyme showed both substrate and product inhibition. Triton X-100 inhibited the membrane-bound, but not the soluble form of the enzyme. (PMID 7082642, 6693904, 1847521, 7703232).
Equation: S-adenosyl-L-methionine + dopamine -> S-adenosyl-L-homocysteine + H+ + 3-methoxytyramine
Takes place in: cytosol
Catalyst: catechol O-methyltransferase, membrane-bound form (COMT) [membrane]; inhibited by 3-methoxytyramine; inhibited by nitecapone; inhibited by S-adenosyl-L-homocysteine; inhibited by entacapone; activated by Mg2+; activated by Mg2+; inhibited by Ca2+; inhibited by nitecapone; inhibited by nordihydroguaiaretate; inhibited by 3-methoxytyramine; inhibited by S-adenosyl-L-homocysteine; inhibited by nordihydroguaiaretate; inhibited by tolcapone; inhibited by tropolone; inhibited by tropolone; inhibited by entacapone; inhibited by tolcapone; inhibited by Ca2+ (EC 2.1.1.6)
Where:
  nordihydroguaiaretate = (2R)-2-[(4R,5R)-5-[[cyclopentylmethyl(methyl)amino]methyl]-4-methyl-1,1-dioxo-8-[2-(3-pyridinyl)ethynyl]-4,5-dihydro-3H-6,1$l^\{6\},2-benzoxathiazocin-2-yl]-1-propanol
PMID: 7082642, 6693904, 7703232

(5) dopamine + phosphoadenosine-5'-phosphosulfate → adenosine 3',5'-bisphosphate + dopamine 3-O-sulfate + H+
The kinetic constants are for the enzyme purified directly from human brain. Sulfation proceeds in an ordered, bisubstrate reaction mechanism with PAPS as the leading substrate (PMID 3860259). The enzyme has been reported to undergo substrate inhibition by dopamine (PMID 14871892). The enzyme also has a unique D-dopa/D-tyrosine-sulfating activity stimulated by Mn2+ (PMID 12424257).
Equation: phosphoadenosine-5'-phosphosulfate + dopamine -> adenosine 3',5'-bisphosphate + dopamine 3-O-sulfate + H+
Takes place in: cytosol
Catalyst: ST1A2 (SULT1A2) | M-PST; inhibited by adenosine 3',5'-bisphosphate; inhibited by ATP; inhibited by adenosine 3',5'-bisphosphate; inhibited by ATP | ST1A3 (SULT1A1) (EC 2.8.2.1)
Where:
  M-PST = complex of 2 sulfotransferase 1A3/1A4 monomer (SULT1A4)
PMID: 3860259

Members (7): ALDH3A2, COMT, MAOA, MAOB, SULT1A1, SULT1A2, SULT1A4